Curated chemical-gene interactions, Comparative Toxicogenomics Database
Organism: Canis lupus familiaris

The compound binds to protein:
- CNR2 (PMID 21871882)

Compound: (3R)-((2,3-dihydro-5-methyl-3-((4-morpholinyl)methyl)pyrrolo-(1,2,3-de)-1,4-benzoxazin-6-yl)(1-naphthalenyl))methanone (MeSH C070417)
